L-valine biosynthesis in Burkholderia thailandensis (strain ATCC 700388 / DSM 13276 / CCUG 48851 / CIP 106301 / E264)

Class: Amino-acid biosynthesis

Sub-pathway: L-valine from pyruvate
Step 2 of 4: Ketol-acid reductoisomerase (NADP(+)), gene ilvC (BTH_I1047), UniProt Q2SZP8, EC 1.1.1.86
  (2R)-2,3-dihydroxy-3-methylbutanoate + NADP(+) = (2S)-2-acetolactate + NADPH + H(+) [RHEA:22068]
  (2R,3R)-2,3-dihydroxy-3-methylpentanoate + NADP(+) = (S)-2-ethyl-2-hydroxy-3-oxobutanoate + NADPH + H(+) [RHEA:13493]
  Cofactors: Mg(2+)
  Function: Involved in the biosynthesis of branched-chain amino acids (BCAA). Catalyzes an alkyl-migration followed by a ketol-acid reduction of (S)-2-acetolactate (S2AL) to yield (R)-2,3-dihydroxy-isovalerate. In the isomerase reaction, S2AL is rearranged via a Mg-dependent methyl migration to produce 3-hydroxy-3-methyl-2-ketobutyrate (HMKB). In the reductase reaction, this 2-ketoacid undergoes a metal-dependent reduction by NADPH to yield (R)-2,3-dihydroxy-isovalerate.
  Evidence for the pathway: by sequence model
Step 3 of 4: Dihydroxy-acid dehydratase, gene ilvD (BTH_I0827), UniProt Q2T0B6, EC 4.2.1.9
  (2R)-2,3-dihydroxy-3-methylbutanoate => 3-methyl-2-oxobutanoate + H2O [RHEA:24809]
  (2R,3R)-2,3-dihydroxy-3-methylpentanoate => (S)-3-methyl-2-oxopentanoate + H2O [RHEA:27694]
  Cofactors: [2Fe-2S] cluster, Mg(2+)
  Function: Functions in the biosynthesis of branched-chain amino acids. Catalyzes the dehydration of (2R,3R)-2,3-dihydroxy-3-methylpentanoate (2,3-dihydroxy-3-methylvalerate) into 2-oxo-3-methylpentanoate (2-oxo-3-methylvalerate) and of (2R)-2,3-dihydroxy-3-methylbutanoate (2,3-dihydroxyisovalerate) into 2-oxo-3-methylbutanoate (2-oxoisovalerate), the penultimate precursor to L-isoleucine and L-valine, respectively.
  Evidence for the pathway: by sequence model
